Inhibition, 5-hydroxytryptamine transporter (5-HTT; SERT) leads to Increased, oocyte maturation
Key event relationship 1337, AOP-Wiki
Upstream event: Inhibition, 5-hydroxytryptamine transporter (5-HTT; SERT)
Downstream event: Increased, oocyte maturation

Part of:
- 5-hydroxytryptamine transporter (5-HTT) inhibition leading to population increase (AOP 195)